Thermodynamics of the reactions of erythrose isomerase (EC 5.3.1.2), NIST TECRDB

D-erythrose(aq) = D-erythrulose(aq)
  Uehara K.; Methods Enzymol.; 5 350 (1962). Method: chemical analysis. Buffer: phosphate (0.04 mol dm-3).
  - K' 2.3, T 308.15 K, pH 5.8, rating C